# S0-S4a:*-O3c:C2c-C2c
KEGG reaction class RC02100 (atom-type changes at the reaction centre, the different atoms and the matched atoms)

Substrate-product pairs
- Thiobenzamide / Thiobenzamide S-oxide

Reactions
- Thiobenzamide + Oxygen + NADPH + H+ <=> Thiobenzamide S-oxide + NADP+ + H2O (R07836)

Pathways
- Aminobenzoate degradation (rn00627)
- Microbial metabolism in diverse environments (rn01120)

Orthologs
- monooxygenase [EC:1.14.13.-] (K10215)
